Diaph1 (MGI:MGI:1194490)
GO-CAM causal activity model. Organism: Mus musculus.

Annotated activities:
- Diaph1 has actin binding [PMID 14992721]
- Diaph1 acts causally upstream of or within actin cytoskeleton organization [PMID 9214622]
- Diaph1 acts causally upstream of or within actin filament polymerization [PMID 14992721]
- Diaph1 has profilin binding [PMID 9214622]
- Diaph1 has protein binding; input Ppfia1 [PMID 22266902]
- Diaph1 has protein binding; input Rhoa [PMID 9214622]
- Diaph1 has small GTPase binding; input Rhoa [PMID 9214622]
Other statements:
- Diaph1 (located in ruffle membrane) [PMID 9214622]